gga-miR-128-3p
Gallus gallus, miRTarBase

Content: experimentally tested microRNA to target interactions; genes are those of the organism named

Repressed targets with strong evidence (2):
- FOXP1 (forkhead box P1): Reporter assay; PMID 21248104
- TMTC1 (transmembrane and tetratricopeptide repeat containing 1): Luciferase reporter assay, Western blotting, Immunofluorescence, qRT-PCR, Flow cytometry; PMID 31592238
